MNXR165014: glucoside 3-dehydrogenase (cytochrome c)

Reaction: 2 an oxidized c-type cytochrome + a D-glucoside = 2 a reduced c-type cytochrome + a 3-dehydro-D-glucoside
Not balanced or not checked.
Compounds:
- an oxidized c-type cytochrome (MNXM230; metacycM:Cytochromes-C-Oxidized), C34H32FeN4O4S2*2, charge -1, SMILES [*]SC(C)C1=C(C)C2=CC3=C(C(C)S[*])C(C)=C4C=C5C(C)=C(CCC(=O)[O-])C6=[N+]5[Fe-]5(N7C(=CC1=[N+]25)C(C)=C(CCC(=O)[O-])C7=C6)N43
- a D-glucoside (MNXM731052; chebi:35436), C6H11O6*, charge 0, SMILES [*]OC1O[C@H](CO)[C@@H](O)[C@H](O)[C@H]1O
- a reduced c-type cytochrome (MNXM731959; metacycM:Cytochromes-C-Reduced), C34H32FeN4O4S2*2, charge -2, SMILES [*]SC(C)C1=C(C)C2=CC3=C(C(C)S[*])C(C)=C4C=C5C(C)=C(CCC(=O)[O-])C6=[N+]5[Fe-2]5(N7C(=CC1=[N+]25)C(C)=C(CCC(=O)[O-])C7=C6)N43
- a 3-dehydro-D-glucoside (MNXM743507; chebi:145017), C6H9O6*, charge 0, SMILES [*]OC1O[C@H](CO)[C@@H](O)C(=O)[C@H]1O
EC numbers: 1.1.2.11 (glucoside 3-dehydrogenase (cytochrome c))

The same reaction in each source database:
- MetaCyc RXN-20685: a D-glucoside + 2 an oxidized c-type cytochrome => a 3-dehydro-D-glucoside + 2 a reduced c-type cytochrome + 2 H+
